Peroxiredoxin 6 Applied after Exposure Attenuates Damaging Effects of X-ray Radiation in 3T3 Mouse Fibroblasts
Peroxiredoxin 6 Applied after Exposure Attenuates Damaging Effects of X-ray Radiation in 3T3 Mouse Fibroblasts. Elena G. Novoselova, et al. Antioxidants (Basel). 2021 Dec;10(12):1951. PMC8750386, F8

Schematic representation of the action of exogenous Prdx6 applied after exposure to X-rays. Ionizing radiation directly and indirectly (via ROS) causes single-stranded (SSBs) or double-stranded (DSBs) DNA breaks. The MRN complex (Mre11, Rad50, and Nbs1 proteins) recognizes DNA damage and activates ataxia telangiectasia-mutated (ATM) kinase. ATM phosphorylates histone H2AX at Ser139 (γH2AX), as well as checkpoint kinases CHK1 and CHK2, which phosphorylate p53. Phosphorylation of p53 at Ser15 leads to cell cycle arrest, while phosphorylation at Ser46 promotes apoptosis. In turn, p-p53 (ar Ser15) promotes the expression of p21 (cyclin-dependent kinase inhibitor p21 (CDKN1A)), which inhibits cyclin-dependent kinase 2 (CDK2), thereby inhibiting phosphorylation of retinoblastoma (Rb) protein and causing cell arrest. Exogenous Prdx6 prevents increase in the level of intracellular ROS by their elimination in the extracellular space, as well as directly inside the cell after Prdx6′s penetration into cytoplasm []. Thus, the recombinant Prdx6 inhibits an increase of DNA damage and p21 activation, preventing the development of senescence. Prdx6 also prevents apoptosis by suppressing ROS-mediated activation of the ASK-1/JNK/AP-1 signaling pathway and an increase in the level of p-p53 (Ser46). An important role in the suppression of apoptosis is played by NF-κB, which is activated with the participation of NEMO (NF-κB essential modulator), and stimulation of the TLR4 receptor by exogenous Prdx6.

Possible Homo sapiens genes, matched automatically to the figure's text: PRDX6, CDK2, SSB, RB1, ATM, TLR4, MYD88, TRAF6
